Enzyme: 4-hydroxybutyrate dehydrogenase
EC 1.1.1.61
Class: Oxidoreductases > Acting on the CH-OH group of donors > With NAD+ or NADP+ as acceptor
Systematic name: 4-hydroxybutanoate:NAD+ oxidoreductase
Also called: gamma-hydroxybutyrate dehydrogenase

Reaction
  4-hydroxybutanoate + NAD+ = succinate semialdehyde + NADH + H+

Reactions in KEGG
  4-Hydroxybutanoic acid + NAD+ <=> Succinate semialdehyde + NADH + H+ (R01644)

Substrates
  4-hydroxybutanoate; NAD+

Products
  succinate semialdehyde; NADH; H+

Pathways
  Butanoate metabolism (map00650)
  Metabolic pathways (map01100)

Orthologs
  4-hydroxybutyrate dehydrogenase / sulfolactaldehyde 3-reductase (yihU, K08318): E. coli yihU
  4-hydroxybutyrate dehydrogenase (gbd, K00043)
  4-hydroxybutyrate dehydrogenase (4hbD, abfH, K18120)

History
  EC 1.1.1.61 created 1965

References
  NIRENBERG MW and JAKOBY WB. Enzymatic utilization of gamma-hydroxybutyric acid. J Biol Chem 235:954-60 (1960) PMID:14427301
